MIR29A: innate immunity interactions
Curated in InnateDB. Organism: Homo sapiens.

- MIR29A interacts with STAT3 (transcriptional regulation). enzymatic study, monocyte, peripheral blood, PMID 26535690
- MIR29A interacts with TLR8 (physical association; MIR29A rna). anti bait coimmunoprecipitation, epithelial cell, embryonic kidney cell line, PMID 22753494